sulprostone
Sus scrofa, Comparative Toxicogenomics Database, MeSH C016767

Interactions in context:
- sulprostone inhibits the reaction [Ibuprofen results in decreased expression of NOS3 mRNA] (PMID 10525081)
